Copper
Tilapia, Comparative Toxicogenomics Database, MeSH D003300

Copper results in increased expression of mRNA:
- ATP7A (PMID 21996258)
